TRBJ2-7
Organism: Homo sapiens
Identifier: A0A0A0MT78
Protein name: T cell receptor beta joining 2-7

Regulation collected from pathway and interaction resources:
- FOXP3 (Forkhead box protein P3) regulates transcription of TRBJ2-7 [HTRIdb; PMID 20554955]

Intercellular roles and location: plasma membrane, receptor